Phoslactomycin biosynthetic gene cluster (DoBISCUIT) (part 1 of 2)

Organism: Streptomyces sp. HK803; strain HK803

Genes, in cluster order
- plmR5 (Phosl_00010, AY354515 2826-1, -): putative LuxR family transcriptional regulator. 4.1 transcriptional regulator
- plmR4 (Phosl_00020, AY354515 2994-5918, +): putative LuxR family transcriptional regulator. 4.1 transcriptional regulator
  note: transcriptional regulator
  PMID 12819191: Enhancement and selective production of phoslactomycin B, a protein phosphatase IIa inhibitor, through identification and engineering of the corresponding biosynthetic gene cluster. (J Biol Chem. , 2003) Curator's comment: Phoslactomycins生合成gene clusterのクローニング、配列解析報告。 fig2: regulatory geneはplmR1-5 本文に詳細記載なし。 Family/Domain FD IPR000792 Curator's comment: [IPR000792] Transcription regulator LuxR, C-terminal (Domain)
- plmR3 (Phosl_00030, AY354515 6177-6818, +): putative LuxR family transcriptional regulator. 4.1 transcriptional regulator
  note: response regulator
  PMID 12819191: Enhancement and selective production of phoslactomycin B, a protein phosphatase IIa inhibitor, through identification and engineering of the corresponding biosynthetic gene cluster. (J Biol Chem. , 2003) Curator's comment: Phoslactomycins生合成gene clusterのクローニング、配列解析報告。 fig2: regulatory geneはplmR1-5 本文に詳細記載なし。 Family/Domain FD IPR000792 Curator's comment: [IPR000792] Transcription regulator LuxR, C-terminal (Domain)
- plmR2 (Phosl_00040, AY354515 7294-8901, +): transcriptional activator. SARP family; 4.1 transcriptional regulator
  note: transcriptional activator
  PMID 12819191: Enhancement and selective production of phoslactomycin B, a protein phosphatase IIa inhibitor, through identification and engineering of the corresponding biosynthetic gene cluster. (J Biol Chem. , 2003) PMID 16609856: Genetic manipulation of the biosynthetic process leading to phoslactomycins, potent protein phosphatase 2A inhibitors. (J Ind Microbiol Biotechnol. , 2006) Curator's comment: [PMID: 12819191](2003) Phoslactomycins生合成gene clusterのクローニング、配列解析報告。 fig2: regulatory geneはplmR1-5 本文に詳細記載なし。 --- [PMID: 16609856](2006) plmR2は、putative transcriptional activatorをコードするStreptomyces antibiotic regulatory protein (SARP) family genesと有意な相同性を示した。 Phoslactomycin(PLM) Bしか産生できないplmS2 deletion mutant NP2に、promoter下にplmR2を置いたplasmidを導入すると、PLM B産生が増加した。
- plm8 (Phosl_00050, AY354515 9770-9000, -): putative type II thioesterase. type II thioesterase; 1.4 Other
  note: thioesterase type II
  PMID 12819191: Enhancement and selective production of phoslactomycin B, a protein phosphatase IIa inhibitor, through identification and engineering of the corresponding biosynthetic gene cluster. (J Biol Chem. , 2003) Curator's comment: Phoslactomycins生合成gene clusterのクローニング、配列解析報告。 separate type II TE protein (plmT8)はPKSsの編集と校正で重要な役割をする。 -- plmT8となっているがplm8が正しいと思われる。同じ著者らの続報[PMID: 16609856](2006)でほぼ同様の記述があるが、そこではplm8となっている。 Related Reference ACC Q846W2 NITE Monen_00290 PmId PMID 16984884: Identification of NanE as the thioesterase for polyether chain release in nanchangmycin biosynthesis. (Chem Biol. , 2006) Curator's comment: 18th(Q846W2) 50%, 7e-61 Streptomyces cinnamonensis_monAX Thioesterase [Monen_00290]type II thioesterase 対照実験として。 MonAXはdiketide-SNACを加水分解したが、polyether-SNACを加水分解しなかった。 よって、polyether鎖の放出には関与しない。 ACC Q6W5Q5 NITE FR008_00110 PmId PMID 18836004: Selective removal of aberrant extender units by a type II thioesterase for efficient FR-008/candicidin biosynthesis in Streptomyces sp. strain FR-008. (Appl Environ Microbiol. , 2008) Curator's comment: 43rd(Q6W5Q5) 49%, 1e-57 Streptomyces sp. FR-008_fscTE FscTE [FR008_00110]type II thioesterase fscTEはputative type II thioesterase (TEII)をコードする。 fscTE deletionでFR-008/candicidin産生は約90%減。 type I thioesteraseを不活化させたとき、FscTEは成熟して伸長したpolyketideの放出を代償することができなかった。 FscTE and TylOのHydrolytic activitiesは、 propionyl-S-N-acetylcysteamine > methylmalonyl-S-N-acetylcysteamine acetyl-S-N-acetylcysteamine > malonyl-S-N-acetylcysteam
- plm4 (Phosl_00060, AY354515 10164-14963, +): polyketide synthase. 1.1 PKS
  note: polyketide synthase type I
  modules and substrates: 4 ethylmalonyl-CoA; not conserved XAGHS
  domain order (lower case is inactive): KS - AT - KR - ACP
  PMID 12819191: Enhancement and selective production of phoslactomycin B, a protein phosphatase IIa inhibitor, through identification and engineering of the corresponding biosynthetic gene cluster. (J Biol Chem. , 2003) Curator's comment: Phoslactomycins生合成gene clusterのクローニング、配列解析報告。 plm4はPKSのModule 4(KS-AT-KR-ACP)をコードする。 ethylmalonyl-CoA extender unitを使用する。
- plm5 (Phosl_00070, AY354515 15006-20585, +): polyketide synthase. 1.1 PKS
  note: polyketide synthase type I
  modules and substrates: 5 malonyl-CoA
  domain order (lower case is inactive): KS - AT - DH - KR - ACP
  PMID 12819191: Enhancement and selective production of phoslactomycin B, a protein phosphatase IIa inhibitor, through identification and engineering of the corresponding biosynthetic gene cluster. (J Biol Chem. , 2003) Curator's comment: Phoslactomycins生合成gene clusterのクローニング、配列解析報告。 plm5はPKSのModule 5(KS-AT-DH-KR-ACP)をコードする。
- plm6 (Phosl_00080, AY354515 20813-25561, +): polyketide synthase. 1.1 PKS
  note: polyketide synthase type I
  modules and substrates: 6 ethylmalonyl-CoA; not conserved XAGHS
  domain order (lower case is inactive): KS - AT - KR - ACP
  PMID 12819191: Enhancement and selective production of phoslactomycin B, a protein phosphatase IIa inhibitor, through identification and engineering of the corresponding biosynthetic gene cluster. (J Biol Chem. , 2003) Curator's comment: Phoslactomycins生合成gene clusterのクローニング、配列解析報告。 plm6はPKSのModule 6(KS-AT-KR-ACP)をコードする。 ethylmalonyl-CoA extender unitを使用する。
- plm7 (Phosl_00090, AY354515 25662-31070, +): polyketide synthase. 1.1 PKS
  note: polyketide synthase type I
  modules and substrates: 7 malonyl-CoA
  domain order (lower case is inactive): KS - AT - KR - ACP - TE
  PMID 12819191: Enhancement and selective production of phoslactomycin B, a protein phosphatase IIa inhibitor, through identification and engineering of the corresponding biosynthetic gene cluster. (J Biol Chem. , 2003) Curator's comment: Phoslactomycins生合成gene clusterのクローニング、配列解析報告。 plm7ははPKSのModule 7(KS-AT-KR-ACP-TE)をコードする。 Plm7はthioesterase domainを持っていて、最終伸長ステップと続くalpha, beta-unsaturated delta-lactoneの形成によるpolyketide鎖の放出を触媒する役割に一致する。
- plmT8 (Phosl_00100, AY354515 31679-33394, +): putative 3-hydroxyacyl-CoA dehydrogenase putative beta-keto-reductase. ethylmalonyl-CoA; 2.1 modification addition of extender units; EC 1.1.1.35
  note: oxidoreductase
  PMID 12819191: Enhancement and selective production of phoslactomycin B, a protein phosphatase IIa inhibitor, through identification and engineering of the corresponding biosynthetic gene cluster. (J Biol Chem. , 2003) Curator's comment: Phoslactomycins生合成gene clusterのクローニング、配列解析報告。 oxidoreductase (plmT8) と aminotransferase (plmT1)は、C-8 hydroxyethyl側鎖のC-8 hydroxyl基をamineで置換するのに関係しそうだと述べている。 Related Reference ACC P52041 PmId PMID 8655474: Cloning, sequencing, and expression of clustered genes encoding beta-hydroxybutyryl-coenzyme A (CoA) dehydrogenase, crotonase, and butyryl-CoA dehydrogenase from Clostridium acetobutylicum ATCC 824. (J Bacteriol. , 1996) Curator's comment: 45th, 2hsp: N末側33%, C末側43% Clostridium acetobutylicum_hbd 3-hydroxybutyryl-CoA dehydrogenase(EC 1.1.1.157) BCS (butyryl-CoA synthesis) operon (crt-bcd-etfB-etfA-hbd)のクローニングとシークエンス。 crt geneの上流にあるプロモーターによって制御される。transcriptional unitであることを確認。 BCS operonをE. coliで大量発現。crotonase, beta-hydroxybutyryl-CoA dehydrogenase activity確認。 BCS operonをC. acetobutylicum で発現。crotonase, beta-hydroxybutyryl-CoA dehydrogenase, butyryl-CoA dehydrogenase activity上昇。
- plmT7 (Phosl_00110, AY354515 33459-34805, +): putative crotonyl-CoA reductase. ethylmalonyl-CoA; 2.1 modification addition of extender units; EC 1.3.1.-
  note: crotonyl CoA reductase
  PMID 12819191: Enhancement and selective production of phoslactomycin B, a protein phosphatase IIa inhibitor, through identification and engineering of the corresponding biosynthetic gene cluster. (J Biol Chem. , 2003) Curator's comment: Phoslactomycins生合成gene clusterのクローニング、配列解析報告。 crotonyl-CoA reductase (plmT7)は4番目と6番目の伸長ステップで使用するethylmalonyl-CoA extender unitを供給するためにおそらく必要である。 Related Reference ACC Q53865 PmId PMID 8521864: Purification of crotonyl-CoA reductase from Streptomyces collinus and cloning, sequencing and expression of the corresponding gene in Escherichia coli. (Eur J Biochem. , 1995) Curator's comment: 20th, 71%, 0.0 Streptomyces collinus_ccr Crotonyl CoA reductase 分子量からおそらくhomodimerで機能していると考えられる。 E.coliでcloning、発現、精製し、活性をみている。crotonyl-CoAとenoyl-CoA(C4)には高い基質特異性を見せるが、enoyl-CoA thioester, acryloyl-CoAのような短鎖(C3)には測定可能な活性はみられなかった。 ACC Q9RNU6 PmId PMID 10542184: Role of crotonyl coenzyme A reductase in determining the ratio of polyketides monensin A and monensin B produced by Streptomyces cinnamonensis. (J Bacteriol. , 1999) Curator's comment: 36th, 69%, 0.0 Streptomyces cinnamonensis_ccr Crotonyl-CoA reductase S. cinnamonensis_ccr、そのS. cinnamonensisで異種性発現させたS. collinus_ccr、ccr-disrupted mutantなどでCCR activity測定あり。 monensin A/monensin Bの比率は、CCR活性のレベルと、CCRの基質であるcrotonyl-CoAの両方に依存する。 ACC B8XVS5 PmId PMID 17548827: Synthesis of C5-dicarboxylic acids from C2-units involving crotonyl-CoA carboxylase/reductase: the ethylmalonyl-CoA pathway. (Proc Natl Acad Sci U S A. , 2
- plmT6 (Phosl_00120, AY354515 34851-35081, +): putative ferredoxin. 4.5 electron carrier
  note: ferredoxin
  PMID 12819191: Enhancement and selective production of phoslactomycin B, a protein phosphatase IIa inhibitor, through identification and engineering of the corresponding biosynthetic gene cluster. (J Biol Chem. , 2003) Curator's comment: Phoslactomycins生合成gene clusterのクローニング、配列解析報告。 fig2: plmT6はpostpolyketide modificationに関連する酵素として図示されている。 Related Reference ACC P18325 PmId PMID 1846297: Ferredoxins from two sulfonylurea herbicide monooxygenase systems in Streptomyces griseolus. (Biochemistry. , 1991) Curator's comment: 7th, 55%, 1e-10 Streptomyces griseolus_subB Ferredoxin-2 metal-ion binding site保存あり 3Fe-4S ferredoxin. sulfonylurea herbicideが誘発されたStreptomyces griseolusの可溶性タンパク質分画からFd-1 と Fd-2の二種類のフェレドキシンを精製し、どちらも、aerobic mixture of NADPH、spinach ferredoxin:NADP oxidoreductase、精製したcytochrome P-450SU1とherbicide基質にsulfonylurea monooxygenase活性を復元できることが示されている。また、cytochromes P-450, P-450SU1 (CYP105A1) と P-450SU2 (CYP105B1)は、それぞれFd-1 と Fd-2の近傍に位置していることが示されている。
- plmT5 (Phosl_00130, AY354515 35291-36238, +): aminoglycoside phosphotransferase domain protein. 5.2 function unknown
  note: putative kinase
  PMID 12819191: Enhancement and selective production of phoslactomycin B, a protein phosphatase IIa inhibitor, through identification and engineering of the corresponding biosynthetic gene cluster. (J Biol Chem. , 2003) Curator's comment: Phoslactomycins生合成gene clusterのクローニング、配列解析報告。 plmT5はhomoserine kinasesといくらか配列相同性があり、C-9 hydroxyl基のリン酸化とPhoslactomycinsへの生物学的活性供給を担いそうである。 Family/Domain FD IPR002575 Curator's comment: [IPR002575] Aminoglycoside phosphotransferase (Domain)
- plmT4 (Phosl_00140, AY354515 36297-37508, +): putative cytochrome P450. 3.3 modification reduction
  note: cytochrome P450
  PMID 12819191: Enhancement and selective production of phoslactomycin B, a protein phosphatase IIa inhibitor, through identification and engineering of the corresponding biosynthetic gene cluster. (J Biol Chem. , 2003) Curator's comment: Phoslactomycins生合成gene clusterのクローニング、配列解析報告。 fig2: cytochrome P-450 monooxygenases plmS2, plmT4は、postpolyketide modificationに関連する酵素として図示されている。 C-8とC-8 ethyl側鎖でのhydroxylationは、plmT4によってコードされるP-450 monooxygenaseによっておそらく触媒される。 plm clusterにあるもうひとつのCYP450(plmS2)がC-18を触媒することが確認されたので、消去法でC-8での触媒を割り当てている。 Related Reference ACC Q59831 PmId PMID 7557483: Cloning, characterization and expression of the gene encoding cytochrome P-450sca-2 from Streptomyces carbophilus involved in production of pravastatin, a specific HMG-CoA reductase inhibitor. (Gene. , 1995) Curator's comment: 15th, 43%, 3e-83 Streptomyces carbophilus_CYP105A3 Cytochrome P450(Cytochrome P450 sca-2) Pravastatin(高コレステロール血症薬)は、ML-236B-NaをStreptomyces carbophilusのcytochrome P-450sca (CytP-450sca) monooxygenase systemによって水酸化することによってつくられる(青カビ(Penicillium citrinum)を用いてML-236Bメバスタチンを生産し、これをStreptomyces carbophilusにより水酸化する二段階発酵法)。P-450sca (CytP-450sca) monooxygenase systemの遺伝子をクローニング、性質を調べている。
- plmT3 (Phosl_00150, AY354515 37722-38933, +): putative major facilitator superfamily transporter. 4.3 transport
  note: putative membrane protein
  PMID 12819191: Enhancement and selective production of phoslactomycin B, a protein phosphatase IIa inhibitor, through identification and engineering of the corresponding biosynthetic gene cluster. (J Biol Chem. , 2003) Curator's comment: Phoslactomycins生合成gene clusterのクローニング、配列解析報告。 plmT3についてはfig.2で図示されているだけ。コメントなし。 本文でも詳細記載なし。 Family/Domain FD IPR011701 Curator's comment: [IPR011701] Major facilitator superfamily MFS_1 (Family)
- plmT2 (Phosl_00160, AY354515 39200-39847, +): hypothetical protein. 5.4 hypothetical protein
  note: hypothetical protein
  PMID 12819191: Enhancement and selective production of phoslactomycin B, a protein phosphatase IIa inhibitor, through identification and engineering of the corresponding biosynthetic gene cluster. (J Biol Chem. , 2003) Curator's comment: Phoslactomycins生合成gene clusterのクローニング、配列解析報告。 plmT2についてはfig.2で図示されているだけ。コメントなし。 本文でも詳細記載なし。
- plmT1 (Phosl_00170, AY354515 41023-39941, -): putative aminotransferase. 3.4 other modification; EC 2.6.1.-
  note: aminotranferase
  PMID 12819191: Enhancement and selective production of phoslactomycin B, a protein phosphatase IIa inhibitor, through identification and engineering of the corresponding biosynthetic gene cluster. (J Biol Chem. , 2003) Curator's comment: Phoslactomycins生合成gene clusterのクローニング、配列解析報告。 oxidoreductase (plmT8) と aminotransferase (plmT1)は、C-8 hydroxyethyl側鎖のhydroxyl基をamineで置換するのに関係しそうだと述べている。 Related Reference ACC Q8NTT4 PmId PMID 12948641: Genome-based analysis of biosynthetic aminotransferase genes of Corynebacterium glutamicum. (J Biotechnol. , 2003) Curator's comment: 113th, 43%, 2e-58 Corynebacterium glutamicum_pat Probable phenylalanine aminotransferase(EC 2.6.1.-) pat, ilvE double mutantでLeu/Ile/Phe要求性となることから、Phe biosynthesisに関与するaminotransferaseと推測している。 Family/Domain FD IPR004839 Curator's comment: [IPR004839] Aminotransferase, class I/II (Domain) function; transferase activity, transferring nitrogenous groups, pyridoxal phosphate binding